EC 5.3.1.9: glucose-6-phosphate isomerase (BRENDA) (part 2 of 6)
Reaction: alpha-D-glucose 6-phosphate = beta-D-fructofuranose 6-phosphate

Protein in Pyrococcus furiosus: DSM 3638 [Hansen 2001]; pgiA (P83194) [Verhees 2001, Berrisford 2004, Berrisford 2006, Yoon 2009, Swan 2003a, Swan 2003b]; studied in [Berrisford 2003, Akerboom 2003, Wu 2008, Kengen 1994]
Reaction and mechanism in Pyrococcus furiosus: alpha-D-glucose 6-phosphate = beta-D-fructofuranose 6-phosphate (mechanism is based on an enediol intermediate) [Berrisford 2004]; alpha-D-glucose 6-phosphate = beta-D-fructofuranose 6-phosphate (cis-endiol intermediate based mechanism with Glu97 acting as the catalytic base responsible for isomerization) [Berrisford 2006]; alpha-D-glucose 6-phosphate = beta-D-fructofuranose 6-phosphate (on the basis of the calculations and simulations, a zwitterionic intermediate mechanism for the low-energy enzymatic reaction is proposed, involving both proton and hydride transfers) [Wu 2008]; alpha-D-glucose 6-phosphate = beta-D-fructofuranose 6-phosphate (in hydride shift mechanism of catalysis Fe2+ is responsible for proton transfer between O1 and O2, and the hydride shift between C1 and C2 is favored by a markedly hydrophobic environment in the active site. The absence of any obvious enzymatic machinery for catalyzing ring opening of the sugar substrates suggests that the pyrococcal enzyme has a preference for straight chain substrates) [Swan 2003a]
Natural substrates and products in Pyrococcus furiosus: the enzyme is part of the glycolytic pathway [Berrisford 2003]
Substrates and products in Pyrococcus furiosus: D-glucose 6-phosphate <=> D-fructose 6-phosphate [Hansen 2001, Verhees 2001, Berrisford 2003, Berrisford 2004, Yoon 2009, Wu 2008]; D-fructose 6-phosphate <=> D-glucose 6-phosphate [Verhees 2001, Berrisford 2004]; enzyme does not convert mannose 6-phosphate to fructose 6-phosphate [Verhees 2001]; D-fructose 6-phosphate -> D-glucose 6-phosphate [Berrisford 2006, Kengen 1994]; L-talose -> L-tagatose (best aldose substrate) [Yoon 2009]; glucose-6-phosphate isomerase catalyzes the interconversion between two different aldoses and ketose for pentoses and hexoses via two isomerization reactions. Activity order as follows: aldose substrates with hydroxyl groups oriented in the same direction at C2, C3, and C4 better than C2 and C4 better than C2 and C3 better than C3 and C4. L-Talose and D-ribulose exhibit the most preferred substrates among the aldoses and ketoses, respectively, substrate specificity, overview [Yoon 2009]; D-glucose 6-phosphate -> D-fructose 6-phosphate (in hydride shift mechanism of catalysis Fe2+ is responsible for proton transfer between O1 and O2, and the hydride shift between C1 and C2 is favored by a markedly hydrophobic environment in the active site. The absence of any obvious enzymatic machinery for catalyzing ring opening of the sugar substrates suggests that the pyrococcal enzyme has a preference for straight chain substrates. The metabolism in extreme thermophiles may use sugars in both ring and straight chain forms. At the extreme temperatures in which Pyrococcus furiosus exists, the equilibrium would increasingly favor the open chain forms) [Swan 2003a]
Metals and ions in Pyrococcus furiosus: activity is not affected by addition of Mg2+ or Mn2+ [Verhees 2001]; Fe2+ (bound to the enzyme. Catalytic activity is not strongly influenced either by the replacement of Fe2+ by a range of transition metals or by the presence or absence of the bound metal ion. The metal may not directly involved in catalysis but rather may be implicated in substrate recognition) [Berrisford 2003]; Mn2+ [Berrisford 2004]; Co2+ (activates 5.2fold 1.5 mM) [Yoon 2009]; Cu2+ (activates 1.3fold 1.5 mM) [Yoon 2009]; Fe2+ (activates 3.9fold 1.5 mM) [Yoon 2009]; Mg2+ (activates 4.7fold 1.5 mM) [Yoon 2009]; Mn2+ (activates 1.7fold 1.5 mM) [Yoon 2009]; Ni2+ (activates 4.5fold 1.5 mM) [Yoon 2009]; Zn2+ (activates 4.2fold 1.5 mM) [Yoon 2009]
Activators (+) in Pyrococcus furiosus: Zn2+ (the coordination shell of Zn2+ changes significantly from the initial static crystal conformation to the equilibrated state of the enzyme-D-fructose 6-phosphate complex. Although Zn2+ is not directly involved in the reaction, the metal ion as a structural anchor constructs a hydrogen bond wire to connect the substrate to the outer region, providing a potential channel for hydrogen exchange between the substrate and solvent) [Wu 2008]
Inhibitors (-) in Pyrococcus furiosus: D-fructose 1,6-bisphosphate (10 mM, residual activities are 41% and 53% in the direction of fructose 6-phosphate and glucose 6-phosphate formation, respectively) [Verhees 2001]; D-Fructose 1-phosphate (2 mM, residual activities are 50% and 69% in the direction of fructose 6-phosphate and glucose 6-phosphate formation, respectively) [Verhees 2001]; D-mannose 6-phosphate (1.25 mM, residual activities are 18% and 38% in the direction of fructose 6-phosphate and glucose 6-phosphate formation, respectively) [Verhees 2001]; activity is not affected by addition of 10 mM EDTA. The addition of fructose, glucose, mannose, galactose (10 mM), pyruvate, phosphoenolpyruvate (10 mM), AMP, ADP, or ATP (3.5 mM), does not show any effect on the activity neither in the fructose 6-phosphate formation, nor in the glucose 6-phosphate formation [Verhees 2001]; 5-phospho-D-arabinonate [Berrisford 2004]; EDTA (complete inhibition) [Berrisford 2004]; 5-phospho-D-arabinonate (competitive) [Berrisford 2006]; 5-phospho-D-arabinonohydroxamate (competitive, stable analogue of putative cis-endiol intermediate) [Berrisford 2006]; EDTA (100fold excess, complete loss of activity within 10 min. 93% of activity may be recovered by additon of 1000fold excess of Zn2+) [Berrisford 2006]; Ca2+ (slight inhibition at 1.5 mM) [Yoon 2009]; EDTA (strong inhibition) [Yoon 2009]
Ki in Pyrococcus furiosus: 0.005 mM for 5-phospho-D-arabinonohydroxamate (50°C) [Berrisford 2006]; 0.27 mM for 5-phospho-D-arabinonate (50°C) [Berrisford 2006]
KM in Pyrococcus furiosus: 1 mM for D-fructose 6-phosphate (80°C, pH 7.0, native enzyme) [Hansen 2001]; 1.2 mM for D-fructose 6-phosphate (80°C, pH 7.0, recombinant enzyme) [Hansen 2001]; 7.9 mM for D-glucose 6-phosphate (80°C, pH 7.0, recombinant enzyme) [Hansen 2001]; 8.7 mM for D-glucose 6-phosphate (80°C, pH 7.0, native enzyme) [Hansen 2001]; 0.42 mM for D-fructose 6-phosphate (50°C, pH 7.0, recombinant enzyme) [Verhees 2001]; 0.6-3 mM for D-fructose 6-phosphate (pH 7.0, 50°C) [Verhees 2001]; 0.63 mM for D-fructose 6-phosphate (50°C, pH 7.0, native enzyme) [Verhees 2001]; 1.99 mM for D-glucose 6-phosphate (pH 7.0, 50°C) [Verhees 2001]; 1.99 mM for D-glucose 6-phosphate (50°C, pH 7.0, native enzyme) [Verhees 2001]; 2 mM for D-glucose 6-phosphate (50°C, pH 7.0, recombinant enzyme) [Verhees 2001]; 0.5 mM for D-fructose 6-phosphate (50°C) [Berrisford 2006]; kinetics for aldose substrates, overview [Yoon 2009]; 133 mM for L-talose (pH 7.0, 95°C) [Yoon 2009]
kcat in Pyrococcus furiosus: 8.4 s-1 for D-fructose 6-phosphate (50°C) [Berrisford 2006]; 475.5 s-1 for L-talose (pH 7.0, 95°C) [Yoon 2009]
kcat/KM in Pyrococcus furiosus: 6.2 mM-1 s-1 for D-glucose 6-phosphate (pH 7.0, 50°C, native enzyme) [Verhees 2001]; 8.5 mM-1 s-1 for D-glucose 6-phosphate (pH 7.0, 50°C, recombinant enzyme) [Verhees 2001]; 11.5 mM-1 s-1 for D-fructose 6-phosphate (pH 7.0, 50°C, native enzyme) [Verhees 2001]; 16.5 mM-1 s-1 for D-fructose 6-phosphate (pH 7.0, 50°C, recombinant enzyme) [Verhees 2001]; 3.58 mM-1 s-1 for L-talose (pH 7.0, 95°C) [Yoon 2009]
Specific activity in Pyrococcus furiosus: 34.8 µmol/min/mg [Hansen 2001]; 14.5 µmol/min/mg (50°C, pH 7.0, reaction with D-fructose 6-phosphate) [Verhees 2001]; 14.5 µmol/min/mg (pH 7.0, 50°C, substrate: D-fructose 6-phosphate) [Verhees 2001]; 29.1 µmol/min/mg (50°C, pH 7.0, reaction with D-glucose 6-phosphate) [Verhees 2001]; 29.1 µmol/min/mg (pH 7.0, 50°C, substrate: D-glucose 6-phosphate) [Verhees 2001]; 7.7 µmol/min/mg (50°C, pH 7.0) [Berrisford 2004]; 12 µmol/min/mg (70°C, pH 7.0) [Berrisford 2004]; 0.39 µmol/min/mg (purified native enzyme) [Yoon 2009]; 620 µmol/min/mg (with substrate L-talose) [Yoon 2009]
Function in Pyrococcus furiosus: physiological function (the enzyme is part of the Pyrococcus furiosus variant of the Embden-Meyerhof pathway) [Verhees 2001]
Subunits in Pyrococcus furiosus: dimer (2 * 23000, SDS-PAGE) [Hansen 2001, Verhees 2001]; homodimer (2 * 23500, SDS-PAGE) [Verhees 2001]; homodimer (2 * 21476, calculated from sequence) [Verhees 2001]; x * 21476, sequence calculation, x * 21500, SDS-PAGE [Yoon 2009]
Molecular weight in Pyrococcus furiosus: 23000 Da (2 * 23000, SDS-PAGE) [Hansen 2001, Verhees 2001]; 41000 Da (native enzyme, gel filtration) [Hansen 2001]; 21476 Da (2 * 21476, calculated from sequence) [Verhees 2001]; 23500 Da (2 * 23500, SDS-PAGE) [Verhees 2001]; 49600 Da (gel filtration) [Verhees 2001]; 21476 Da (x * 21476, sequence calculation, x * 21500, SDS-PAGE) [Yoon 2009]; 21500 Da (x * 21476, sequence calculation, x * 21500, SDS-PAGE) [Yoon 2009]
pH optimum in Pyrococcus furiosus: 7 [Hansen 2001, Yoon 2009]; 7 (both directions) [Verhees 2001]
pH range in Pyrococcus furiosus: 6-8 (about 50% of maximal activity above pH 6.0 and below pH 8.0) [Hansen 2001]; 6-8.5 (the enzyme shows reversible isomerization activity with fructose 6-phosphate and glucose 6-phosphate between pH 6.0 and pH 8.5) [Verhees 2001]; 6.5-8.5 (pH profile, overview) [Yoon 2009]
Temperature optimum in Pyrococcus furiosus: 96 °C [Hansen 2001]; 50 °C (assay at) [Verhees 2001]; 90 °C [Verhees 2001]; 95 °C [Yoon 2009]
Temperature range in Pyrococcus furiosus: 70-115 °C (70°C: about 40% of maximal activity, 115°C: about 50% of maximal activity) [Verhees 2001]; 70-110 °C (70°C: about 40% of maximal activity, 110°C: about 35% of maximal activity) [Verhees 2001]; 40-98 °C (temperature profile, overview) [Yoon 2009]
Thermal stability in Pyrococcus furiosus: 70 °C (pH 7.0, 180 min, about 10% loss of activity) [Hansen 2001]; 80 °C (pH 7.0, 180 min, about 20% loss of activity) [Hansen 2001]; 90 °C (pH 7.0, 180 min, about 50% loss of activity) [Hansen 2001]; 100 °C (pH 7.0, 180 min, about 60% loss of activity) [Hansen 2001]; 90 °C (half-life: 2.4 h) [Verhees 2001]; thermal inactivation follows first-order kinetics [Yoon 2009]; 65 °C (purified native enzyme, half-life is 170 h) [Yoon 2009]; 70 °C (purified native enzyme, half-life is 68 h) [Yoon 2009]; 75 °C (purified native enzyme, half-life is 41 h) [Yoon 2009]; 80 °C (purified native enzyme, half-life is 25 h) [Yoon 2009]; 85 °C (purified native enzyme, half-life is 19 h) [Yoon 2009]; 90 °C (purified native enzyme, half-life is 11 h) [Yoon 2009]; 95 °C (purified native enzyme, half-life is 7.9 h) [Yoon 2009]
Crystal structure in Pyrococcus furiosus: structure is determined by X-ray diffraction to 2 A resolution [Berrisford 2003]; native form and in comlex with 5-phospho-D-arabinonate, in presence and absence of Mn2+ [Berrisford 2004]; in presence of bound zinc, substrate D-fructose 6-phosphate and several competitive inhibitors [Berrisford 2006]; hanging-drop method of vapour diffusion using 1.6 M sodium citrate as the precipitant at pH 6.5. Maximum resolution of 1.92 A on a single selenomethionine-incorporated crystal. Crystal belongs to space group C2, with approximate unit-cell parameters a = 84.7, b = 42.4, c = 57.3 A, beta = 120.6° and a monomer in the asymmetric unit [Akerboom 2003]; vapor diffusion using the hanging drop method, crystal structure of the enzyme in native form and in complex with two active site ligands, 5-phosphoarabinonate and gluconate 6-phosphate [Swan 2003a]; 1.9 A resolution, crystals belong to the space group P2(1) [Swan 2003b]
Cloning in Pyrococcus furiosus: overexpression in Escherichia coli [Hansen 2001]; expression in Escherichia coli BL21 [Verhees 2001]; functionally expressed in Escherichia coli BL21(DE3) [Verhees 2001]; overexpressed in Escherichia coli [Akerboom 2003]
Purification in Pyrococcus furiosus: native enzyme 20fold by heat treatment and anion exchange chromatography [Yoon 2009]
Renaturation in Pyrococcus furiosus: activity of EDTA-inhibited enzyme is completely restored by addition of manganese [Berrisford 2004]; enzyme inactivated by 100fold excess of EDTA can be reactivated by 1000fold excess of of Zn2+ [Berrisford 2006]
Names used in Pyrococcus furiosus: pgiA [Verhees 2001]; Phosphoglucose isomerase [Verhees 2001, Akerboom 2003, Swan 2003a]; PGI [Berrisford 2003]

Protein in Archaeoglobus fulgidus: studied in [Hansen 2005a, Labes 2001]; AF_1494 (O28778) [Hansen 2005b]
Natural substrates and products in Archaeoglobus fulgidus: D-fructose 6-phosphate -> D-glucose 6-phosphate (the enzyme is involved in the modified Embden-Meyerhof pathway) [Labes 2001]
Substrates and products in Archaeoglobus fulgidus: D-fructose 6-phosphate <=> D-glucose 6-phosphate [Hansen 2005a]; D-glucose 6-phosphate <=> D-fructose 6-phosphate [Hansen 2005a]; D-fructose 6-phosphate -> D-glucose 6-phosphate [Labes 2001, Hansen 2005b]
Inhibitors (-) in Archaeoglobus fulgidus: 6-phosphogluconate [Hansen 2005a]; EDTA [Hansen 2005a]; sorbitol-6-phosphate [Hansen 2005a]
Ki in Archaeoglobus fulgidus: 0.67 mM for 6-phosphogluconate (pH 7.4, 50°C) [Hansen 2005a]; 0.7 mM for sorbitol-6-phosphate (pH 7.4, 50°C) [Hansen 2005a]; 97 mM for EDTA (pH 7.4, 50°C) [Hansen 2005a]
KM in Archaeoglobus fulgidus: 0.6 mM for D-fructose 6-phosphate (pH 7.4, 50°C) [Hansen 2005a]; 0.6 mM for D-glucose 6-phosphate (pH 7.4, 50°C) [Hansen 2005a]; 4 mM for D-fructose 6-phosphate (80°C, pH not specified in the publication) [Labes 2001]; 0.18 mM for D-fructose 6-phosphate (pH 7.4, 70°C, mutant enzyme Y95K) [Hansen 2005b]; 0.19 mM for D-fructose 6-phosphate (pH 7.4, 70°C, mutant enzyme H136A) [Hansen 2005b]; 0.22 mM for D-fructose 6-phosphate (pH 7.4, 70°C, mutant enzyme T63A) [Hansen 2005b]; 0.25 mM for D-fructose 6-phosphate (pH 7.4, 70°C, wild-type enzyme) [Hansen 2005b]; 0.36 mM for D-fructose 6-phosphate (pH 7.4, 70°C, mutant enzyme Y95F) [Hansen 2005b]; 0.39 mM for D-fructose 6-phosphate (pH 7.4, 70°C, mutant enzyme H80D) [Hansen 2005b]; 0.5 mM for D-fructose 6-phosphate (pH 7.4, 70°C, mutant enzyme G79A) [Hansen 2005b]; 1.4 mM for D-fructose 6-phosphate (pH 7.4, 70°C, mutant enzyme Y160F) [Hansen 2005b]; 2 mM for D-fructose 6-phosphate (pH 7.4, 70°C, mutant enzyme G79L) [Hansen 2005b]; 2 mM for D-fructose 6-phosphate (pH 7.4, 70°C, mutant enzyme H82A) [Hansen 2005b]; 2.9 mM for D-fructose 6-phosphate (pH 7.4, 70°C, mutant enzyme E93D) [Hansen 2005b]; 20.3 mM for D-fructose 6-phosphate (pH 7.4, 70°C, mutant enzyme H80A) [Hansen 2005b]
kcat in Archaeoglobus fulgidus: 0.06 s-1 for D-fructose 6-phosphate (pH 7.4, 70°C, mutant enzyme E93D) [Hansen 2005b]; 0.07 s-1 for D-fructose 6-phosphate (pH 7.4, 70°C, mutant enzyme G79L) [Hansen 2005b]; 0.22 s-1 for D-fructose 6-phosphate (pH 7.4, 70°C, mutant enzyme Y95F) [Hansen 2005b]; 0.32 s-1 for D-fructose 6-phosphate (pH 7.4, 70°C, mutant enzyme G79A) [Hansen 2005b]; 0.42 s-1 for D-fructose 6-phosphate (pH 7.4, 70°C, mutant enzyme H80D) [Hansen 2005b]; 0.43 s-1 for D-fructose 6-phosphate (pH 7.4, 70°C, mutant enzyme H80A) [Hansen 2005b]; 0.68 s-1 for D-fructose 6-phosphate (pH 7.4, 70°C, mutant enzyme Y95K) [Hansen 2005b]; 1.9 s-1 for D-fructose 6-phosphate (pH 7.4, 70°C, mutant enzyme T63A) [Hansen 2005b]; 8 s-1 for D-fructose 6-phosphate (pH 7.4, 70°C, mutant enzyme H82A) [Hansen 2005b]; 11.6 s-1 for D-fructose 6-phosphate (pH 7.4, 70°C, mutant enzyme Y160F) [Hansen 2005b]; 30.8 s-1 for D-fructose 6-phosphate (pH 7.4, 70°C, mutant enzyme H136A) [Hansen 2005b]; 32.4 s-1 for D-fructose 6-phosphate (pH 7.4, 70°C, wild-type enzyme) [Hansen 2005b]
kcat/KM in Archaeoglobus fulgidus: 0.02 mM-1 s-1 for D-fructose 6-phosphate (pH 7.4, 70°C, mutant enzyme E93D) [Hansen 2005b]; 0.02 mM-1 s-1 for D-fructose 6-phosphate (pH 7.4, 70°C, mutant enzyme H80A) [Hansen 2005b]; 0.035 mM-1 s-1 for D-fructose 6-phosphate (pH 7.4, 70°C, mutant enzyme G79L) [Hansen 2005b]; 0.61 mM-1 s-1 for D-fructose 6-phosphate (pH 7.4, 70°C, mutant enzyme Y95F) [Hansen 2005b]; 0.64 mM-1 s-1 for D-fructose 6-phosphate (pH 7.4, 70°C, mutant enzyme G79A) [Hansen 2005b]; 1.1 mM-1 s-1 for D-fructose 6-phosphate (pH 7.4, 70°C, mutant enzyme H80D) [Hansen 2005b]; 3.8 mM-1 s-1 for D-fructose 6-phosphate (pH 7.4, 70°C, mutant enzyme Y95K) [Hansen 2005b]; 4 mM-1 s-1 for D-fructose 6-phosphate (pH 7.4, 70°C, mutant enzyme H82A) [Hansen 2005b]; 8.3 mM-1 s-1 for D-fructose 6-phosphate (pH 7.4, 70°C, mutant enzyme Y160F) [Hansen 2005b]; 8.6 mM-1 s-1 for D-fructose 6-phosphate (pH 7.4, 70°C, mutant enzyme T63A) [Hansen 2005b]; 130 mM-1 s-1 for D-fructose 6-phosphate (pH 7.4, 70°C, wild-type enzyme) [Hansen 2005b]; 162 mM-1 s-1 for D-fructose 6-phosphate (pH 7.4, 70°C, mutant enzyme H136A) [Hansen 2005b]
Specific activity in Archaeoglobus fulgidus: 0.06 µmol/min/mg (substrate: D-fructose 6-phosphate, 80°C, pH not specified in the publication) [Labes 2001]
Function in Archaeoglobus fulgidus: physiological function (the enzyme is involved in the modified Embden-Meyerhof pathway) [Labes 2001]
Source tissue in Archaeoglobus fulgidus: culture condition:D-lactate-grown cell [Labes 2001]; culture condition:starch-grown cell [Labes 2001]
Variants in Archaeoglobus fulgidus: E93A (Ni2+ content and apparent Ni2+ binding ability is reduced) [Hansen 2005b]; E93D (catalytic efficiency is reduced by more than 100fold. Ni2+ content and apparent Ni2+ binding ability is reduced) [Hansen 2005b]; G79A (mutant enzyme exhibits a lower thermostability, catalytic efficiency is reduced by more than 100fold) [Hansen 2005b]; G79L (mutant enzyme exhibits a lower thermostability, catalytic efficiency is reduced by more than 100fold) [Hansen 2005b]; H136A (catalytic efficiency remains about the same compared to wild-type activity) [Hansen 2005b]; H80A (catalytic efficiency is reduced by more than 100fold. Ni2+ content and apparent Ni2+ binding ability is reduced) [Hansen 2005b]; H80D (catalytic efficiency is reduced by more than 100fold. Ni2+ content and apparent Ni2+ binding ability is reduced) [Hansen 2005b]; H82A (catalytic efficiency is reduced by more than 15fold, catalytic efficiency is reduced by more than 15fold. Ni2+ content and apparent Ni2+ binding ability is reduced) [Hansen 2005b]; T63A (catalytic efficiency is reduced by more than 15fold) [Hansen 2005b]; Y160F (catalytic efficiency is reduced by more than 15fold) [Hansen 2005b]; Y95F (mutant enzyme exhibits a lower thermostability, catalytic efficiency is reduced by more than 100fold) [Hansen 2005b]; Y95K (catalytic efficiency is reduced by more than 15fold) [Hansen 2005b]
Subunits in Archaeoglobus fulgidus: monomer (1 * 27424, calculated, 1 * 28000, SDS-PAGE) [Hansen 2005a]
Molecular weight in Archaeoglobus fulgidus: 27000 Da (analytical ultracentrifugation) [Hansen 2005a]; 27424 Da (1 * 27424, calculated, 1 * 28000, SDS-PAGE) [Hansen 2005a]; 28000 Da (gel filtration) [Hansen 2005a]
pH optimum in Archaeoglobus fulgidus: 7.4 [Hansen 2005a]; 7.4 (assay at) [Hansen 2005b]
Temperature optimum in Archaeoglobus fulgidus: 82 °C [Hansen 2005a]; 80 °C (assay at) [Labes 2001]; 70 °C (assay at) [Hansen 2005b]
Thermal stability in Archaeoglobus fulgidus: 97 °C (melting temperature) [Hansen 2005a]; 77 °C (Tm-value of mutant enzyme G79L) [Hansen 2005b]; 87 °C (Tm-value of mutant enzyme G79A) [Hansen 2005b]; 97 °C (Tm-value of mutant enzyme H136A) [Hansen 2005b]; 98 °C (Tm-value of wild-type enzyme and mutant enzymes T63A, H80A, H80D, H82A, E93A, E93D, Y95K and Y160F) [Hansen 2005b]
Names used in Archaeoglobus fulgidus: Cupin-PGI [Hansen 2005a]; glucose-6-phosphate isomerase [Labes 2001]; Phosphoglucose isomerase [Labes 2001, Hansen 2005b]; AfcPGI [Hansen 2005b]

Protein in Saccharomyces cerevisiae: multiple forms [Noltmann 1972]; 3 isoenzymes [Kempe 1974]; studied in [Tamaki 1980, Tekamp-Olson 1988, Marchand 1989, Milewski 2006, Desvergnes 2012]
Natural substrates and products in Saccharomyces cerevisiae: glycolytic enzyme [Tekamp-Olson 1988]; D-glucose 6-phosphate -> D-fructose 6-phosphate [Desvergnes 2012]
Substrates and products in Saccharomyces cerevisiae: Fructose 6-phosphate -> Glucose 6-phosphate (r) [Noltmann 1972]; Glucose 6-phosphate -> Fructose 6-phosphate (r) [Noltmann 1972]; Fructose 6-phosphate -> Glucose 6-phosphate [Tamaki 1980]; D-fructose 6-phosphate -> D-glucose 6-phosphate [Milewski 2006]
Inhibitors (-) in Saccharomyces cerevisiae: 1,5-Anhydroglucitol 6-phosphate [Noltmann 1972]; 2-deoxyglucose 6-phosphate [Noltmann 1972]; 6-phosphogluconate [Noltmann 1972, Marchand 1989]; Erythritol 4-phosphate [Noltmann 1972]; erythrose 4-phosphate [Noltmann 1972]; L-Sorbose 6-phosphate [Noltmann 1972]; L-xylulose 5-phosphate [Noltmann 1972]; mannitol 6-phosphate [Noltmann 1972]; mannose 6-phosphate [Noltmann 1972]; ribose 5-phosphate [Noltmann 1972]; ribulose 5-phosphate [Noltmann 1972]; sedoheptulose 7-phosphate [Noltmann 1972]; sorbitol 6-phosphate [Noltmann 1972]; suramin [Marchand 1989]; 2-amino-2-deoxy-D-glucitol 6-phosphate (comparison with inhibition of Candida albicans D-glucosamine 6-phosphate synthase) [Milewski 2006]; 2-amino-2-deoxy-D-glucitol 6-phosphate dimethyl ester (comparison with inhibition of Candida albicans D-glucosamine 6-phosphate synthase) [Milewski 2006]; 2-amino-2-deoxy-D-mannitol 6-phosphate (comparison with inhibition of Candida albicans D-glucosamine 6-phosphate synthase) [Milewski 2006]; 2-Deoxy-D-glucitol 6-phosphate (comparison with inhibition of Candida albicans D-glucosamine 6-phosphate synthase) [Milewski 2006]; 5-phospho-D-arabinoamide (comparison with inhibition of Candida albicans D-glucosamine 6-phosphate synthase) [Milewski 2006]; 5-phospho-D-arabinoate (comparison with inhibition of Candida albicans D-glucosamine 6-phosphate synthase) [Milewski 2006]; 5-phospho-D-arabinohydroxamate (comparison with inhibition of Candida albicans D-glucosamine 6-phosphate synthase) [Milewski 2006]; 6-phospho-D-gluconate (comparison with inhibition of Candida albicans D-glucosamine 6-phosphate synthase) [Milewski 2006]; 6-phospho-D-gluconoamide (comparison with inhibition of Candida albicans D-glucosamine 6-phosphate synthase) [Milewski 2006]; D-glucitol 6-phosphate (comparison with inhibition of Candida albicans D-glucosamine 6-phosphate synthase) [Milewski 2006]; N-acetyl-2-amino-2-deoxy-D-glucitol 6-phosphate (comparison with inhibition of Candida albicans D-glucosamine 6-phosphate synthase) [Milewski 2006]; 5-deoxy-5-malonate-D-arabinonohydroxamic acid [Desvergnes 2012]; 5-phospho-D-arabinonohydroxamic acid [Desvergnes 2012]; N,2,3,4,5-pentahydroxypentanamide [Desvergnes 2012]
Ki in Saccharomyces cerevisiae: 0.0022 mM for 5-phospho-D-arabinoate (pH 8.0) [Milewski 2006]; 0.0046 mM for 5-phospho-D-arabinoamide (pH 8.0) [Milewski 2006]; 0.04 mM for D-glucitol 6-phosphate (pH 8.0) [Milewski 2006]; 0.076 mM for N-acetyl-2-amino-2-deoxy-D-glucitol 6-phosphate (pH 8.0) [Milewski 2006]; 0.148 mM for 6-phospho-D-gluconate (pH 8.0) [Milewski 2006]; 0.56 mM for 6-phospho-D-gluconoamide (pH 8.0) [Milewski 2006]; 0.68 mM for 2-Deoxy-D-glucitol 6-phosphate (pH 8.0) [Milewski 2006]; 12.3 mM for 2-amino-2-deoxy-D-glucitol 6-phosphate (pH 8.0) [Milewski 2006]; 17.2 mM for 2-amino-2-deoxy-D-mannitol 6-phosphate (pH 8.0) [Milewski 2006]; 0.00023 mM for 5-phospho-D-arabinonohydroxamic acid (in 50 mM HEPES buffer, pH 7.1, at 25°C) [Desvergnes 2012]; 5.54 mM for N,2,3,4,5-pentahydroxypentanamide (in 50 mM HEPES buffer, pH 7.1, at 25°C) [Desvergnes 2012]
IC50 in Saccharomyces cerevisiae: 2.29 mM for 5-deoxy-5-malonate-D-arabinonohydroxamic acid (in 50 mM HEPES buffer, pH 7.1, at 25°C) [Desvergnes 2012]
KM in Saccharomyces cerevisiae: 0.11-0.23 mM for fructose 6-phosphate (values of 0.11 mM, 0.15 mM and 0.23 mM are determined by different autors) [Noltmann 1972]; 0.3-1.5 mM for glucose 6-phosphate (values of 0.27 mM, 0.3 mM, 0.7 mM, 0.8 mM and 1.5 mM are determined by different authors) [Noltmann 1972]; 0.167 mM for fructose 6-phosphate [Marchand 1989]; 0.084 mM for D-glucose 6-phosphate (in 50 mM HEPES buffer, pH 7.1, at 25°C) [Desvergnes 2012]
Post-translational modification in Saccharomyces cerevisiae: no glycoprotein [Kempe 1974]
Subunits in Saccharomyces cerevisiae: dimer [Noltmann 1972]; dimer (2 * 60000, SDS-PAGE, gel filtration in 6 M guanidine-HCl) [Tamaki 1980]; x * 61310, calculation from nucleotide sequence [Tekamp-Olson 1988]
Molecular weight in Saccharomyces cerevisiae: 145000 Da (calculation from sedimentation coefficient and diffusion coefficient) [Noltmann 1972]; 120000 Da (isoenzyme A, B and C, sedimentation equilibrium ultracentrifugation, gel electrophoresis) [Kempe 1974]; 60000 Da (2 * 60000, SDS-PAGE, gel filtration in 6 M guanidine-HCl) [Tamaki 1980]; 120000 Da (gel filtration, sucrose density gradient centrifugation) [Tamaki 1980]; 61310 Da (x * 61310, calculation from nucleotide sequence) [Tekamp-Olson 1988]
pH optimum in Saccharomyces cerevisiae: 7-9.5 [Marchand 1989]
Purification in Saccharomyces cerevisiae: 3 isoenzymes: A, B and C [Kempe 1974]
Renaturation in Saccharomyces cerevisiae: after dissociation the enzyme can readily by reassociated and renatured with a yield of maximal 73% and a pseudo first order rate constant of 0.12 per min at 25°C [Tamaki 1980]
Names used in Saccharomyces cerevisiae: PGI [Desvergnes 2012]; Phosphoglucose isomerase [Desvergnes 2012]

References:
[Noltmann 1972] Noltmann, E.A. Aldose-ketose isomerases (1972), The Enzymes, 3rd Ed. (Boyer, P. D. , ed. ), 6, 271-354.
[Kempe 1974] Kempe, T.D.; Nakagawa, Y.; Noltmann, E.A. Physical and chemical properties of yeast phosphoglucose isomerase isoenzymes (1974), J. Biol. Chem., 249, 4617-4624.
[Tamaki 1980] Tamaki, N.; Hess, B.; Ikeda, T.; Kimura, K.; Hama, T. Mild purification procedure and subunit structure of glucosephosphate isomerase from baker's yeast (1980), Hoppe-Seyler's Z. Physiol. Chem., 361, 61-68.
[Tekamp-Olson 1988] Tekamp-Olson, P.; Najarian, R.; Burke, R.L. The isolation, characterization and nucleotide sequence of the phosphoglucoisomerase gene of Saccharomyces cerevisiae (1988), Gene, 73, 153-161.
[Marchand 1989] Marchand, M.; Kooystra, U.; Wierenga, R.K.; Lambeir, A.M.; van Beeumen, J.; Opperdoes, F.R.; Michels, P.A.M. Glucosephosphate isomerase from Trypanosoma brucei. Cloning and characterization of the gene and analysis of the enzyme (1989), Eur. J. Biochem., 184, 455-464.
[Hansen 2001] Hansen, T.; Oehlmann, M.; Schonheit, P. Novel type of glucose-6-phosphate isomerase in the hyperthermophilic archaeon Pyrococcus furiosus (2001), J. Bacteriol., 183, 3428-3435.
[Verhees 2001] Verhees, C.H.; Huynen, M.A.; Ward, D.E.; Schiltz, E.; De Vos, W.M.; van der Oost, J. The phosphoglucose isomerase from the hyperthermophilic archaeon Pyrococcus furiosus is a unique glycolytic enzyme that belongs to the cupin superfamily (2001), J. Biol. Chem., 276, 40926-40932.
[Berrisford 2003] Berrisford, J.M.; Akerboom, J.; Turnbull, A.P.; de Geus, D.; Sedelnikova, S.E.; Staton, I.; McLeod, C.W.; Verhees, C.H.; Van der Oost, J.; Rice, D.W.; Baker, P.J. Crystal structure of Pyrococcus furiosus phosphoglucose isomerase: implications for substrate binding and catalysis (2003), J. Biol. Chem., 278, 33290-33297.
[Hansen 2005a] Hansen, T.; Schlichting, B.; Felgendreher, M.; Schonheit, P. Cupin-type phosphoglucose isomerases (Cupin-PGIs) constitute a novel metal-dependent PGI family representing a convergent line of PGI evolution (2005), J. Bacteriol., 187, 1621-1631.
[Berrisford 2004] Berrisford, J.M.; Akerboom, J.; Brouns, S.; Sedelnikova, S.E.; Turnbull, A.P.; van der Oost, J.; Salmon, L.; Hardre, R.; Murray, I.A.; Blackburn, G.M.; Rice, D.W.; Baker, P.J. The structures of inhibitor complexes of Pyrococcus furiosus phosphoglucose isomerase provide insights into substrate binding and catalysis (2004), J. Mol. Biol., 343, 649-657.
[Milewski 2006] Milewski, S.; Janiak, A.; Wojciechowski, M. Structural analogues of reactive intermediates as inhibitors of glucosamine-6-phosphate synthase and phosphoglucose isomerase (2006), Arch. Biochem. Biophys., 450, 39-49.
[Berrisford 2006] Berrisford, J.M.; Hounslow, A.M.; Akerboom, J.; Hagen, W.R.; Brouns, S.J.; van der Oost, J.; Murray, I.A.; Michael Blackburn, G.; Waltho, J.P.; Rice, D.W.; Baker, P.J. Evidence supporting a cis-enediol-based mechanism for Pyrococcus furiosus phosphoglucose isomerase (2006), J. Mol. Biol., 358, 1353-1366.
[Yoon 2009] Yoon, R.Y.; Yeom, S.J.; Park, C.S.; Oh, D.K. Substrate specificity of a glucose-6-phosphate isomerase from Pyrococcus furiosus for monosaccharides (2009), Appl. Microbiol. Biotechnol., 83, 295-303.
[Akerboom 2003] Akerboom, J.; Turnbull, A.P.; Hargreaves, D.; Fisher, M.; de Geus, D.; Sedelnikova, S.E.; Berrisford, J.M.; Baker, P.J.; Verhees, C.H.; van der Oost, J.; Rice, D.W. Purification, crystallization and preliminary crystallographic analysis of phosphoglucose isomerase from the hyperthermophilic archaeon Pyrococcus furiosus (2003), Acta Crystallogr. Sect. D, 59, 1822-1823.
[Labes 2001] Labes, A.; Schoenheit, P. Sugar utilization in the hyperthermophilic, sulfate-reducing archaeon Archaeoglobus fulgidus strain 7324: starch degradation to acetate and CO2 via a modified Embden-Meyerhof pathway and acetyl-CoA synthetase (ADP-forming) (2001), Arch. Microbiol., 176, 329-338.
[Hansen 2005b] Hansen, T.; Schlichting, B.; Groetzinger, J.; Swan, M.K.; Davies, C.; Schoenheit, P. Mutagenesis of catalytically important residues of cupin type phosphoglucose isomerase from Archaeoglobus fulgidus (2005), FEBS J., 272, 6266-6275.
[Wu 2008] Wu, R.; Xie, H.; Cao, Z.; Mo, Y. Combined quantum mechanics/molecular mechanics study on the reversible isomerization of glucose and fructose catalyzed by Pyrococcus furiosus phosphoglucose isomerase (2008), J. Am. Chem. Soc., 130, 7022-7031.
[Kengen 1994] Kengen, S.W.; de Bok, F.A.; van Loo, N.D.; Dijkema, C.; Stams, A.J.; de Vos, W.M. Evidence for the operation of a novel Embden-Meyerhof pathway that involves ADP-dependent kinases during sugar fermentation by Pyrococcus furiosus (1994), J. Biol. Chem., 269, 17537-17541.
[Swan 2003a] Swan, M.K.; Solomons, J.T.; Beeson, C.C.; Hansen, T.; Schoenheit, P.; Davies, C. Structural evidence for a hydride transfer mechanism of catalysis in phosphoglucose isomerase from Pyrococcus furiosus (2003), J. Biol. Chem., 278, 47261-47268.
[Swan 2003b] Swan, M.K.; Hansen, T.; Schoenheit, P.; Davies, C. Crystallization and preliminary X-ray diffraction analysis of phosphoglucose isomerase from Pyrococcus furiosus (2003), Protein Pept. Lett., 10, 517-520.
[Desvergnes 2012] Desvergnes, S.; Courtiol-Legourd, S.; Daher, R.; Dabrowski, M.; Salmon, L.; Therisod, M. Synthesis and evaluation of malonate-based inhibitors of phosphosugar-metabolizing enzymes: class II fructose-1,6-bis-phosphate aldolases, type I phosphomannose isomerase, and phosphoglucose isomerase (2012), Bioorg. Med. Chem., 20, 1511-1520.